Organism: Homo sapiens

Ligands in cell-cell communication lists:
GAS6 (Growth arrest-specific protein 6): listed by Baccin 2019 (via LIANA), CellChatDB (via LIANA), CellChatDB v2, CellPhoneDB (via LIANA), CellPhoneDB v5, CellTalkDB, Cellinker (via LIANA), ConnectomeDB2025, EMBRACE (via LIANA), Guide to Pharmacology (via LIANA), HPMR (via LIANA), ICELLNET v2, LIANA consensus, LRdb, NicheNet v1, NicheNet v2, OmniPath ligrecextra, Ramilowski 2015, connectomeDB2020, iTALK; GAS signalling; secreted signaling; Signaling by Growth arrest; ligand-receptor; secreted ligand; literature supported; stimulation; PMID 27801848, 25568918, 7867073, 8939948, 8621659, 25074926
PROS1 (Vitamin K-dependent protein S): listed by Baccin 2019 (via LIANA), CellChatDB (via LIANA), CellChatDB v2, CellPhoneDB (via LIANA), CellTalkDB, Cellinker (via LIANA), ConnectomeDB2025, EMBRACE (via LIANA), Guide to Pharmacology (via LIANA), ICELLNET v2, LIANA consensus, LRdb, NicheNet v1, NicheNet v2, OmniPath ligrecextra, Ramilowski 2015, connectomeDB2020, iTALK; PROS signalling; secreted signaling; secreted ligand; literature supported; stimulation; PMID 30501104, 25568918, 7867073, 8641360, 25074926
VEGFA (Vascular endothelial growth factor A, long form): listed by CellTalkDB, EMBRACE (via LIANA), LIANA consensus, LRdb, OmniPath ligrecextra, Ramilowski 2015, iTALK; putative; growth factor; PMID 32196115
VEGFB (Vascular endothelial growth factor B): listed by EMBRACE (via LIANA), LRdb, OmniPath ligrecextra, Ramilowski 2015, iTALK; putative; growth factor
TULP1 (Tubby-related protein 1): listed by CellChatDB v2, CellPhoneDB v5, ConnectomeDB2025, OmniPath ligrecextra; TULP signalling; secreted signaling; ligand-receptor; PMID 20978472
24-Epibrassinolide: listed by MetaLinksDB; metabolite binding; score 339
A2M (Alpha-2-macroglobulin): listed by NicheNet v1; predicted
APOE (Apolipoprotein E): listed by NicheNet v1; predicted
CD300LF (CMRF35-like molecule 1): listed by Cellinker (via LIANA)
Fumaric acid: listed by MetaLinksDB; metabolite binding; score 428
L-2,4-diaminobutyric acid: listed by MetaLinksDB; metabolite binding; score 428
LGALS3 (Galectin-3): listed by ConnectomeDB2025; PMID 32664510
Sunitinib: listed by MetaLinksDB; metabolite binding; score 830; metabolite inhibition
TULP2 (Tubby-related protein 2): listed by CellChatDB v2; TULP signalling; secreted signaling; PMID 30501104
beta-Sitostenone: listed by MetaLinksDB; metabolite binding; score 475

Receptor: TYRO3
Protein name: Tyrosine-protein kinase receptor TYRO3